One subsystem of iSSON_1240, a genome-scale metabolic model of Shigella sonnei Ss046: 6 reactions and 3 genes.

1. Tartrate facilitated transport periplasm
   L-tartrate [periplasm] ⇌ L-tartrate [cytosol]
   MetaNetX MNXR104724

2. 4 hydroxyphenylacetate transport in via proton symport periplasm
   4-Hydroxyphenylacetate [periplasm] + H+ [periplasm] → 4-Hydroxyphenylacetate [cytosol] + H+ [cytosol]
   Genes: hpaX
   MetaNetX MNXR95020

3. L cystine uptake via ABC system periplasm, EC 3.6.3.21
   ATP [cytosol] + L Cystine [periplasm] + H2O [cytosol] → ADP [cytosol] + L Cystine [cytosol] + H+ [cytosol] + Phosphate [cytosol]
   MetaNetX MNXR97003

4. Aminoimidazole riboside facilitated transport periplasm
   Aminoimidazole-riboside [periplasm] ⇌ Aminoimidazole-riboside [cytosol]
   MetaNetX MNXR95648

5. Oxaloacetate transport via proton symport 2 H  periplasm
   2 H+ [periplasm] + Oxaloacetate [periplasm] → 2 H+ [cytosol] + Oxaloacetate [cytosol]
   Genes: dctA
   MetaNetX MNXR102101

6. (S)-Propane-1,2-diol facilitated transport (periplasm)
   (S)-Propane-1,2-diol [periplasm] ⇌ (S)-Propane-1,2-diol [cytosol]
   Genes: pduF
   MetaNetX MNXR94684

Subsystem: Transport Inner Membrane